Possible mechanism of regulation of SIRT1, PGC1 pathway, and obesity by CD38 inhibition
CD38 as a Regulator of Cellular NAD: A Novel Potential Pharmacological Target for Metabolic Conditions. Eduardo Nunes Chini. Curr Pharm Des. ;15(1):57-63. PMC2883294, F3
